Reactions and enzymes of one metabolic pathway
- carnitine 3-dehydrogenase (EC 1.1.1.108); (S)-carnitine 3-dehydrogenase (EC 1.1.1.254): carnitine + NAD+ = 3-dehydrocarnitine + NADH + H+
   note: Ref:1. Eur J Biochem 1968;6:196-201; natural substrates
   ids: KEGG R02395; MetaCyc CARNITINE-3-DEHYDROGENASE-RXN; SABIO-RK 1975; BRENDA BR29174,BS369941
-  (EC 5.1.2.M1): D-carnitine = L-carnitine
   note: natural substrates
   ids: MetaCyc CARNRACE-RXN
Gene names in square brackets are Swiss-Prot proteins with that EC number.

Pathway: D-carnitine degradation II (MetaCyc pathway; reactions matched in BKMS-react)